One subsystem of OptFlux repository model iCyc792, a genome-scale metabolic model of an organism that the file does not name: 5 reactions and 4 genes.
The model file names no subsystems; reactions are grouped by the subsystem or pathway that their identifiers have in BiGG, VMH, KEGG or MetaCyc, so a group may be only a fragment of its pathway.

- H2O + O2 + Pyridoxamine phosphate -> NH3 + H2O2 + Pyridoxal phosphate in the cytosol. Pyridoxamine-5'-phosphate:oxygen oxidoreductase (deaminating) (EC 1.4.3.5), encoded by PCC7424_1509.
- O2 + Pyridoxine phosphate <-> H2O2 + H+ + Pyridoxal phosphate in the cytosol. Pyridoxine 5-phosphate:oxygen oxidoreductase (deaminating) (EC 1.4.3.5), encoded by PCC7424_1509.
- H2O + NAD + D-Erythrose4-phosphate <-> NADH + 2 H+ + 4-Phosphoerythronate in the cytosol. D-erythrose 4-phosphate:NAD+ oxidoreductase (EC 1.2.1.72), encoded by PCC7424_3783.
- NAD + 4-(Phosphonooxy)-threonine -> NADH + H+ + 2-Amino-3-oxo-4-phosphonooxybutyrate in the cytosol. NAD-dependent threonine 4-phosphate dehydrogenase (EC 1.1.1.262), encoded by PCC7424_4519.
- 1-deoxy-D-xylulose5-phosphate + 3-Amino-2-oxopropyl phosphate <-> 2 H2O + 2 H+ + Phosphate + Pyridoxine phosphate in the cytosol. pyridoxine 5'-phosphate synthase (EC 2.6.99.2), encoded by PCC7424_1265.

Subsystem: Vitamin B6 metabolism